Pathway figure: Hypothetical model illustrating the MAG and the G3P pathways in TAG synthesis in the ER of enterocytes
Paper: Intestinal triacylglycerol synthesis in fat absorption and systemic energy metabolism. Chi-Liang Eric Yen, et al. J Lipid Res. 2015 Mar;56(3):489-501. PMC4340298, Fig. 2
Possible Homo sapiens genes, matched automatically to the figure's text: PPAT, DGAT2, APOE, APOA5, APOA4, DGAT1, MGAT1, APOA1, APOA2, PLIN1

Caption: Hypothetical model illustrating the MAG and the G3P pathways in TAG synthesis in the ER of enterocytes. TAG products of the DGAT reaction may be channeled into the cores of cytosolic lipid droplets or TAG-rich chylomicrons for secretion. MGAT2 and DGAT1 with epitope tags have been shown as homotetramers (, ), and these two enzymes may form heterodimers when coexpressed in cultured cells (). Several enzymes in the G3P pathway have also been located on the cytosolic lipid droplets. Plin, perilipin. Adapted from ().
